(-)-trans-carveol:NADP+ oxidoreductase
KEGG reaction R03114

Equation:
(-)-trans-Carveol + NADP+ <=> (-)-Carvone + NADPH + H+

Compounds:
- NADPH (C00005, C21H30N7O17P3)
- NADP+ (C00006, C21H29N7O17P3)
- H+ (C00080, H)
- (-)-trans-Carveol (C00964, C10H16O)
- (-)-Carvone (C01767, C10H14O)

Substrate-product pairs:
- NADPH / NADP+ (RC00001)
- (-)-trans-Carveol / (-)-Carvone (RC00850)

Pathways:
- Monoterpenoid biosynthesis (map00902)
- Limonene degradation (map00903)
- Microbial metabolism in diverse environments (map01120)

Enzymes:
- carveol dehydrogenase (EC 1.1.1.243)

Orthologs:
- (-)-trans-carveol dehydrogenase (K14730)
- limonene hydroxylase (K14732)

Cross-references:
- RHEA: 13632
